pRb2/p130-multimolecular complex (RB2, E2F4, HDAC1, SUV39H1, P300)

Organism: Homo sapiens

Subunits
Transcription factor E2F4 (E2F4, UniProt Q16254). Transcription activator that binds DNA cooperatively with DP proteins through the E2 recognition site, 5'-TTTC[CG]CGC-3' found in the promoter region of a number of genes whose products are involved in cell cycle regulation or in DNA replication. The DRTF1/E2F complex functions in the control of cell-cycle progression from G1 to S phase. E2F4 binds with high affinity to RBL1 and RBL2. In some instances can also bind RB1. Specifically required for multiciliate cell differentiation: together with MCIDAS and E2F5, binds and activate genes required for centriole biogenesis.
Histone acetyltransferase p300 (EP300, UniProt Q09472), EC 2.3.1.48. Functions as histone acetyltransferase and regulates transcription via chromatin remodeling. Acetylates all four core histones in nucleosomes. Histone acetylation gives an epigenetic tag for transcriptional activation. Mediates cAMP-gene regulation by binding specifically to phosphorylated CREB protein. Also functions as acetyltransferase for nonhistone targets. Acetylates 'Lys-131' of ALX1 and acts as its coactivator in the presence of CREBBP. Acetylates SIRT2 and is proposed to indirectly increase the transcriptional activity of TP53 through acetylation and subsequent attenuation of SIRT2 deacetylase function. Acetylates HDAC1 leading to its inactivation and modulation of transcription. Acts as a TFAP2A-mediated transcriptional coactivator in presence of CITED2. Plays a role as a coactivator of NEUROD1-dependent transcription of the secretin and p21 genes and controls terminal differentiation of cells in the intestinal epithelium. Promotes cardiac myocyte enlargement. Can also mediate transcriptional repression. Binds to and may be involved in the transforming capacity of the adenovirus E1A protein. In case of HIV-1 infection, it is recruited by the viral protein Tat. Regulates Tat's transactivating activity and may help inducing chromatin remodeling of proviral genes. Acetylates FOXO1 and enhances its transcriptional activity.
Histone deacetylase 1 (HDAC1, UniProt Q13547), EC 3.5.1.98. Responsible for the deacetylation of lysine residues on the N-terminal part of the core histones (H2A, H2B, H3 and H4). Histone deacetylation gives a tag for epigenetic repression and plays an important role in transcriptional regulation, cell cycle progression and developmental events. Histone deacetylases act via the formation of large multiprotein complexes. Deacetylates SP proteins, SP1 and SP3, and regulates their function. Component of the BRG1-RB1-HDAC1 complex, which negatively regulates the CREST-mediated transcription in resting neurons. Upon calcium stimulation, HDAC1 is released from the complex and CREBBP is recruited, which facilitates transcriptional activation. Deacetylates TSHZ3 and regulates its transcriptional repressor activity. Deacetylates 'Lys-310' in RELA and thereby inhibits the transcriptional activity of NF-kappa-B. Deacetylates NR1D2 and abrogates the effect of KAT5-mediated relieving of NR1D2 transcription repression activity. Component of a RCOR/GFI/KDM1A/HDAC complex that suppresses, via histone deacetylase (HDAC) recruitment, a number of genes implicated in multilineage blood cell development. Involved in CIART-mediated transcriptional repression of the circadian transcriptional activator: CLOCK-ARNTL/BMAL1 heterodimer. Required for the transcriptional repression of circadian target genes, such as PER1, mediated by the large PER complex or CRY1 through histone deacetylation.
Retinoblastoma-like protein 2 (RBL2, UniProt Q08999). Key regulator of entry into cell division. Directly involved in heterochromatin formation by maintaining overall chromatin structure and, in particular, that of constitutive heterochromatin by stabilizing histone methylation. Recruits and targets histone methyltransferases SUV420H1 and SUV420H2, leading to epigenetic transcriptional repression. Controls histone H4 'Lys-20' trimethylation. Probably acts as a transcription repressor by recruiting chromatin-modifying enzymes to promoters. Potent inhibitor of E2F-mediated trans-activation, associates preferentially with E2F5. Binds to cyclins A and E. Binds to and may be involved in the transforming capacity of the adenovirus E1A protein. May act as a tumor suppressor.
Histone-lysine N-methyltransferase SUV39H1 (SUV39H1, UniProt O43463), EC 2.1.1.43. Histone methyltransferase that specifically trimethylates 'Lys-9' of histone H3 using monomethylated H3 'Lys-9' as substrate. Also weakly methylates histone H1 (in vitro). H3 'Lys-9' trimethylation represents a specific tag for epigenetic transcriptional repression by recruiting HP1 (CBX1, CBX3 and/or CBX5) proteins to methylated histones. Mainly functions in heterochromatin regions, thereby playing a central role in the establishment of constitutive heterochromatin at pericentric and telomere regions. H3 'Lys-9' trimethylation is also required to direct DNA methylation at pericentric repeats. SUV39H1 is targeted to histone H3 via its interaction with RB1 and is involved in many processes, such as repression of MYOD1-stimulated differentiation, regulation of the control switch for exiting the cell cycle and entering differentiation, repression by the PML-RARA fusion protein, BMP-induced repression, repression of switch recombination to IgA and regulation of telomere length. Component of the eNoSC (energy-dependent nucleolar silencing) complex, a complex that mediates silencing of rDNA in response to intracellular energy status and acts by recruiting histone-modifying enzymes. The eNoSC complex is able to sense the energy status of cell: upon glucose starvation, elevation of NAD(+)/NADP(+) ratio activates SIRT1, leading to histone H3 deacetylation followed by dimethylation of H3 at 'Lys-9' (H3K9me2) by SUV39H1 and the formation of silent chromatin in the rDNA locus.